Organism: Bradyrhizobium sp. (strain ORS 278)

Sub-pathway: menaquinol from 1,4-dihydroxy-2-naphthoate
Step 2 of 2: Ubiquinone/menaquinone biosynthesis C-methyltransferase UbiE, gene ubiE (BRADO0075), UniProt A4YJH0, EC 2.1.1.163, 2.1.1.201
  a 2-demethylmenaquinol + S-adenosyl-L-methionine = a menaquinol + S-adenosyl-L-homocysteine + H(+) [RHEA:42640]
  a 2-methoxy-6-(all-trans-polyprenyl)benzene-1,4-diol + S-adenosyl-L-methionine = a 5-methoxy-2-methyl-3-(all-trans-polyprenyl)benzene-1,4-diol + S-adenosyl-L-homocysteine + H(+) [RHEA:28286]
  Evidence for the pathway: by sequence model

Pathway: menaquinone biosynthesis (quinol/quinone metabolism) in Bradyrhizobium sp. (strain ORS 278).
